A lipid-related gene of Danio rerio (LIPID MAPS Proteome Database).

The entry described above is stub1, STIP1 homology and U-Box containing protein 1 (Danio rerio).